Curated chemical-gene interactions, Comparative Toxicogenomics Database
Organism: organism not stated

Interactions in context:
- the compound binds to and results in increased activity of TACR1 protein (PMID 18809416, 21229983)

Compound: GR 73632 (MeSH C068032)
